One subsystem of iECNA114_1301, a genome-scale metabolic model of Escherichia coli NA114: 1 reaction.
The model file names no subsystems; reactions are grouped by the subsystem or pathway that their identifiers have in BiGG, VMH, KEGG or MetaCyc, so a group may be only a fragment of its pathway.

Boundary reactions, extracellular space, leaves the system: Isethionic acid.

Subsystem: sulfoquinovose degradation V